TP53 Regulates Transcription of Cell Cycle Genes

Organism: Homo sapiens
Source: Reactome R-HSA-6791312; GO: DNA damage response, signal transduction by p53 class mediator (GO:0030330)

Under a variety of stress conditions, TP53 (p53), stabilized by stress-induced phosphorylation at least on S15 and S20 serine residues, can induce the transcription of genes involved in cell cycle arrest. Cell cycle arrest provides cells an opportunity to repair the damage before division, thus preventing the transmission of genetic errors to daughter cells. In addition, it allows cells to attempt a recovery from the damage and survive, preventing premature cell death.
TP53 controls transcription of genes involved in both G1 and G2 cell cycle arrest. The most prominent TP53 target involved in G1 arrest is the inhibitor of cyclin-dependent kinases CDKN1A (p21). CDKN1A is one of the earliest genes induced by TP53 (El-Deiry et al. 1993). CDKN1A binds and inactivates CDK2 in complex with cyclin A (CCNA) or E (CCNE), thus preventing G1/S transition (Harper et al. 1993). Nevertheless, under prolonged stress, the cell destiny may be diverted towards an apoptotic outcome. For instance, in case of an irreversible damage, TP53 can induce transcription of an RNA binding protein PCBP4, which can bind and destabilize CDKN1A mRNA, thus alleviating G1 arrest and directing the affected cell towards G2 arrest and, possibly, apoptosis (Zhu and Chen 2000, Scoumanne et al. 2011). Expression of E2F7 is directly induced by TP53. E2F7 contributes to G1 cell cycle arrest by repressing transcription of E2F1, a transcription factor that promotes expression of many genes needed for G1/S transition (Aksoy et al. 2012, Carvajal et al. 2012). ARID3A is a direct transcriptional target of TP53 (Ma et al. 2003) that may promote G1 arrest by cooperating with TP53 in induction of CDKN1A transcription (Lestari et al. 2012). However, ARID3A may also promote G1/S transition by stimulating transcriptional activity of E2F1 (Suzuki et al. 1998, Peeper et al. 2002).
TP53 contributes to the establishment of G2 arrest by inducing transcription of GADD45A and SFN, and by inhibiting transcription of CDC25C. TP53 induces GADD45A transcription in cooperation with chromatin modifying enzymes EP300, PRMT1 and CARM1 (An et al. 2004). GADD45A binds Aurora kinase A (AURKA), inhibiting its catalytic activity and preventing AURKA-mediated G2/M transition (Shao et al. 2006, Sanchez et al. 2010). GADD45A also forms a complex with PCNA. PCNA is involved in both normal and repair DNA synthesis. The effect of GADD45 interaction with PCNA, if any, on S phase progression, G2 arrest and DNA repair is not known (Smith et al. 1994, Hall et al. 1995, Sanchez et al. 2010, Kim et al. 2013). SFN (14-3-3-sigma) is induced by TP53 (Hermeking et al. 1997) and contributes to G2 arrest by binding to the complex of CDK1 and CCNB1 (cyclin B1) and preventing its translocation to the nucleus. Phosphorylation of a number of nuclear proteins by the complex of CDK1 and CCNB1 is needed for G2/M transition (Chan et al. 1999). While promoting G2 arrest, SFN can simultaneously inhibit apoptosis by binding to BAX and preventing its translocation to mitochondria, a step involved in cytochrome C release (Samuel et al. 2001). TP53 binds the promoter of the CDC25C gene in cooperation with the transcriptional repressor E2F4 and represses CDC25C transcription, thus maintaining G2 arrest (St Clair et al. 2004, Benson et al. 2014).
Several direct transcriptional targets of TP53 are involved in cell cycle arrest but their mechanism of action is still unknown. BTG2 is induced by TP53, leading to cessation of cellular proliferation (Rouault et al. 1996, Duriez et al. 2002). BTG2 binds to the CCR4-NOT complex and promotes mRNA deadenylation activity of this complex. Interaction between BTG2 and CCR4-NOT is needed for the antiproliferative activity of BTG2, but the underlying mechanism has not been elucidated (Rouault et al. 1998, Mauxion et al. 2008, Horiuchi et al. 2009, Doidge et al. 2012, Ezzeddine et al. 2012). Two polo-like kinases, PLK2 and PLK3, are direct transcriptional targets of TP53. TP53-mediated induction of PLK2 may be important for prevention of mitotic catastrophe after spindle damage (Burns et al. 2003). PLK2 is involved in the regulation of centrosome duplication through phosphorylation of centrosome-related proteins CENPJ (Chang et al. 2010) and NPM1 (Krause and Hoffmann 2010). PLK2 is frequently transcriptionally silenced through promoter methylation in B-cell malignancies (Syed et al. 2006). Induction of PLK3 transcription by TP53 (Jen and Cheung 2005) may be important for coordination of M phase events through PLK3-mediated nuclear accumulation of CDC25C (Bahassi et al. 2004). RGCC is induced by TP53 and implicated in cell cycle regulation, possibly through its association with PLK1 (Saigusa et al. 2007). PLAGL1 (ZAC1) is a zinc finger protein directly transcriptionally induced by TP53 (Rozenfeld-Granot et al. 2002). PLAGL1 expression is frequently lost in cancer (Varrault et al. 1998) and PLAGL1 has been implicated in both cell cycle arrest and apoptosis (Spengler et al. 1997), but its mechanism of action remains unknown.
The zinc finger transcription factor ZNF385A (HZF) is a direct transcriptional target of TP53 that can form a complex with TP53 and facilitate TP53-mediated induction of CDKN1A and SFN (14-3-3 sigma) transcription (Das et al. 2007).
For a review of the role of TP53 in cell cycle arrest and cell cycle transcriptional targets of TP53, please refer to Riley et al. 2008, Murray-Zmijewski et al. 2008, Bieging et al. 2014, Kruiswijk et al. 2015.
References, PMID: 10524633, 23485469, 26122615, 16772293, 17719541, 22802529, 11574543, 9659898, 7784094, 18337750, 11814693, 22252318, 16160013, 19276069, 20531387, 18431400, 8944033, 24096481, 9780002, 16140933, 9671765, 12897130, 9184226, 22802528, 17146433, 10891498, 18719709, 11812999, 7973727, 8242752, 23236473, 24739573, 12692263, 9712883, 11896574, 20817677, 15574328, 15186775, 20352051, 8242751, 14968113, 22172947, 20460379

Part of: Transcriptional Regulation by TP53
Sub-pathways:
- TP53 regulates transcription of additional cell cycle genes whose exact role in the p53 pathway remain uncertain
- TP53 Regulates Transcription of Genes Involved in G1 Cell Cycle Arrest
- TP53 Regulates Transcription of Genes Involved in G2 Cell Cycle Arrest

Genes (sub-pathways included) (49): ARID3A, AURKA, BAX, BTG2, CARM1, CCNA1, CCNA2, CCNB1, CCNE1, CCNE2, CDC25C, CDK1, CDK2, CDKN1A, CDKN1B, CNOT1, CNOT10, CNOT11, CNOT12, CNOT2, CNOT3, CNOT4, CNOT6, CNOT6L, CNOT7, CNOT8, CNOT9, CPAP, E2F1, E2F4, E2F7, E2F8, EP300, GADD45A, NPM1, PCBP4, PCNA, PLAGL1, PLK2, PLK3, PRMT1, RBL1, RBL2, RGCC, SFN, TFDP1, TFDP2, TP53, ZNF385A